MNXR144637: phosphatidylinositol 4-kinase, yeast-specific

Reaction: 100 ATP (MNXM3) + 1-Phosphatidyl-myo-inositol (MNXM730340) = 100 ADP (MNXM40333) + phosphatidyl-1D-myo-4-inositol, yeast specific (MNXM91268)
Not balanced or not checked.
Compounds:
- ATP (MNXM3; chebi:30616), C10H12N5O13P3, charge -4, SMILES NC1=NC=NC2=C1N=CN2[C@@H]1O[C@H](COP(=O)([O-])OP(=O)([O-])OP(=O)([O-])[O-])[C@@H](O)[C@H]1O
- 1-Phosphatidyl-myo-inositol (MNXM730340; seedM:cpd11822)
- ADP (MNXM40333; chebi:456216), C10H12N5O10P2, charge -3, SMILES NC1=NC=NC2=C1N=CN2[C@@H]1O[C@H](COP(=O)([O-])OP(=O)([O-])[O-])[C@@H](O)[C@H]1O
- phosphatidyl-1D-myo-4-inositol, yeast specific (MNXM91268; seedM:cpd15288)

The same reaction in each source database:
- ModelSEED rxn09537 (phosphatidylinositol 4-kinase, yeast-specific; PIN4K_SC): ATP + 0.01 1-Phosphatidyl-myo-inositol = ADP + 0.01 phosphatidyl-1D-myo-4-inositol, yeast specific
